Pathway figure: Several mechanisms of lipopolysaccharide (LPS) signaling in macrophages are connected to cell death
Paper: Novel 15-Lipoxygenase-1 Inhibitor Protects Macrophages from Lipopolysaccharide-Induced Cytotoxicity. Hao Guo, et al. J Med Chem. 2019 May 9;62(9):4624-4637. PMC6511944, F1
Possible Homo sapiens genes, matched automatically to the figure's text: IRF6, ALOX15, NFKB1, NOS2, ISYNA1

Caption: Several mechanisms of lipopolysaccharide (LPS) signaling in macrophages are connected to cell death. LPS-mediated activation of the NF-κB pathway results in the overexpression of inducible nitric oxide synthase (iNOS). This leads to the production of nitric oxide (NO) and reactive nitrogen species (RNOS), which are involved in cell death. In the 15-LOX-1 pathway, 13-hydroperoxyoctadecadienoic acid (13-HpODE), the metabolite of 15-LOX-1 activity, can also induce cell death. Both mechanisms act in concert, and crosstalk exists.
